Pathway figure: Routes for the synthesis and recycling of trehalose, as well as its conversion to TMM/TDM in Mtb
Paper: Synthesis and in vitro characterization of trehalose-based inhibitors of mycobacterial trehalose 6-phosphate phosphatases. Sunayana Kapil, et al. Chembiochem. 2019 Jan 18;20(2):260-269. PMC6467533, F1
Possible Homo sapiens genes, matched automatically to the figure's text: TREH

Caption: Routes for the synthesis and recycling of trehalose, as well as its conversion to TMM/TDM in Mtb. a. TreY–TreZ pathway; b. TreS pathway; c. OtsA–OtsB pathway.
